beta-Tyrosine (cpd02674) in ModelSEED biochemistry

formula C9H11NO3, charge 0, mass 181.0; SMILES [NH3+]C(CC(=O)[O-])c1ccc(O)cc1; InChIKey JYPHNHPXFNEZBR-UHFFFAOYSA-N

Synonyms: (S)-3-amino-3-(4-hydroxyphenyl)propanoate; (S)-3-amino-3-(4-hydroxyphenyl)propanoic acid; (S)-beta-tyrosine; 3-Amino-3-(4-hydroxyphenyl)propanoate; 3-amino-3-(4-hydroxyphenyl)propanoate; 3-amino-3-(4-hydroxyphenyl)propanoic acid; 3-ammonio-3-(4-hydroxyphenyl)propanoate; 3-azaniumyl-3-(4-hydroxyphenyl)propanoate

KEGG C04368; MetaCyc CPD-16631, CPD-232; ChEBI 57956

Formed in:
- L-Tyrosine => beta-Tyrosine (rxn00531, EC 5.4.3.6)
- NH3 + 4-Coumarate <=> beta-Tyrosine (rxn46521)
Consumed in:
- ATP + beta-Tyrosine + ACP <=> PPi + AMP + SgcC2-beta-tyrosine (rxn41728)